Regulon: HutC regulon
Species: Acinetobacter baumannii AB0057
Database: RegPrecise 3
Biological process: Histidine utilization
Effector: cis-Urocanic acid
Regulator family: GntR/Others
Regulator locus tag: AB57_3862
Regulog: HutC - Moraxellaceae
Regulator type: Transcription factor
Regulation mode: repressor
Size: 8 genes in 3 operons
Method: comparative genomics reconstruction; positions are relative to the first gene's start codon

Regulated operons:
- COG1457 (CodB). Site: TAACTTGTATATACATGTTT at -83 (score 6). Genes: COG1457 (CodB) (AB57_1739): Permease, cytosine/purines, uracil, thiamine, allantoin family protein.
- hutU-hutH-hisT-hutI-hutG2. Site: ATGGATGTATATACAAGTTA at -90 (score 5.6). Genes: hutU (AB57_3860): Urocanate hydratase (EC 4.2.1.49); hutH (AB57_3859): Histidine ammonia-lyase (EC 4.3.1.3); hisT (AB57_3858): Histidine transport protein (permease); hutI (AB57_3857): Imidazolonepropionase (EC 3.5.2.7); hutG2 (AB57_3856): Formiminoglutamase (EC 3.5.3.8).
- hutC-hutD. Site: GTGGTTGTATATACATAGCA at -67 (score 4.5). Genes: hutC (AB57_3862): Histidine utilization repressor, GntR family; hutD (AB57_3861): Conserved hypothetical protein related to histidine degradation.
